# photosystem II oxygen-evolving enhancer protein 2
KEGG ortholog K02717
Symbol: psbP

Pathways
Photosynthesis (map00195)
Metabolic pathways (map01100)

Functional classification
KEGG Orthology (KO) > Brite Hierarchies > Protein families: metabolism > Photosynthesis proteins
Photosynthesis proteins > Photosystem and electron transport system > Photosystem II (P680 chlorophyll a) [OT] > Other common subunits

Genes in model organisms
Arabidopsis thaliana (thale cress): PSBP-1, PSBP-2, PPL1
Oryza sativa japonica (Japanese rice): 4342370, 4345346, 9268431
Synechocystis sp. PCC 6803: sll1418
